N4x-N4y:*-C1y:C8y+C8y-C8y+C8y
KEGG reaction class RC00611 (atom-type changes at the reaction centre, the different atoms and the matched atoms)

## Substrate-product pairs
* Orotate / Orotidine 5'-phosphate
* Urate / Urate-3-ribonucleoside
* Dichloroarcyriaflavin A / 4'-O-Demethylrebeccamycin
* K-252c / Holyrine A

## Reactions
* Orotidine 5'-phosphate + Diphosphate <=> Orotate + 5-Phospho-alpha-D-ribose 1-diphosphate (R01870)
* Urate-3-ribonucleoside + Orthophosphate <=> Urate + alpha-D-Ribose 1-phosphate (R02646)
* 4'-O-Demethylrebeccamycin + H2O <=> Dichloroarcyriaflavin A + beta-D-Glucose (R09568)
* K-252c + dTDP-L-ristosamine <=> Holyrine A + dTDP (R11122)

## Pathways
* Purine metabolism (rn00230)
* Pyrimidine metabolism (rn00240)
* Staurosporine biosynthesis (rn00404)
* Metabolic pathways (rn01100)
* Biosynthesis of secondary metabolites (rn01110)
* Biosynthesis of cofactors (rn01240)

## Orthologs
* orotate phosphoribosyltransferase [EC:2.4.2.10] (K00762)
* uridine monophosphate synthetase [EC:2.4.2.10 4.1.1.23] (K13421)
* 4'-demethylrebeccamycin synthase [EC:4.3.3.5] (K19888)
* N-glycosyltransferase StaG [EC:2.4.-.-] (K20079)
